Regulation of GLIS3 activity and function by an upstream primary cilium-associated signaling pathway
GLIS1-3 transcription factors: critical roles in the regulation of multiple physiological processes and diseases. Anton M. Jetten. Cell Mol Life Sci. 2018 Oct;75(19):3473-3494. PMC6123274, F6

Regulation of GLIS3 activity and function by an upstream primary cilium-associated signaling pathway. Several studies have provided evidence for the localization of GLIS3 to the primary cilium. TNPO1-GLIS3 interaction allows GLIS3 to enter the primary cilium, where it is transported to the tip of the primary cilium by the anterograde intraflagellar transport (IFT) system. We hypothesize that activation of a GPCR localized to the ciliary membrane by an external signal modulates GLIS3 activity possibly through posttranslational modification or proteolytic cleavage. This may lead to the generation of either a GLIS3 activator (GLIS3A) or GLIS3 repressor (GLIS3R). The retrograde IFT mediates the transportation of GLIS3 out of the primary cilium. GLIS3 then regulates target gene transcription after its translocation to the nucleus.
